MNXR115792: CYDTER-RXN.c

Reaction: 4-carboxybenzaldehyde (MNXM10176) + NAD(+) (MNXM8) + H2O (WATER) = NADH (MNXM10) + 2 H(+) (MNXM1) + terephthalate (MNXM2734)
Mass and charge balanced.
Compounds:
- 4-carboxybenzaldehyde (MNXM10176; chebi:189007), C8H5O3, charge -1, SMILES O=CC1=CC=C(C(=O)[O-])C=C1
- NAD(+) (MNXM8; chebi:57540), C21H26N7O14P2, charge -1, SMILES NC(=O)C1=CC=C[N+]([C@@H]2O[C@H](COP(=O)([O-])OP(=O)([O-])OC[C@H]3O[C@@H](N4C=NC5=C4N=CN=C5N)[C@H](O)[C@@H]3O)[C@@H](O)[C@H]2O)=C1
- H2O (WATER; mnx:WATER), H2O, charge 0, SMILES [H]O[H]
- NADH (MNXM10; chebi:57945), C21H27N7O14P2, charge -2, SMILES NC(=O)C1=CN([C@@H]2O[C@H](COP(=O)([O-])OP(=O)([O-])OC[C@H]3O[C@@H](N4C=NC5=C4N=CN=C5N)[C@H](O)[C@@H]3O)[C@@H](O)[C@H]2O)C=CC1
- H(+) (MNXM1; mnx:PROTON), H, charge 1, SMILES [H+]
- terephthalate (MNXM2734; chebi:30043), C8H4O4, charge -2, SMILES O=C([O-])C1=CC=C(C(=O)[O-])C=C1
EC numbers: 1.2.1; 1.2.1.-; 1.2.1.3 (aldehyde dehydrogenase (NAD(+)))

The same reaction in each source database:
- MetaCyc CYDTER-RXN: 4-carboxybenzaldehyde + NAD+ + H2O <=> 2 H+ + terephthalate + NADH
- SABIO-RK 10352: NAD+ + H2O + 4-Carboxybenzaldehyde = NADH + H+ + Terephthalate
- ModelSEED rxn19342 (CYDTER-RXN.c): H2O + NAD + 4-carboxybenzaldehyde = NADH + 2 H+ + Terephthalate
